cicb (ZFIN:ZDB-GENE-030131-1966)
Organism: Danio rerio
Type: Gene Ontology causal activity model

Annotated activities:
- cicb acts causally upstream of or within primitive erythrocyte differentiation [PMID 24240475]